Pathway figure: GSK-3B suppression upregulates Gli1 to alleviate osteogenesis inhibition in titanium nanoparticle-induced osteolysis
Paper: GSK-3β suppression upregulates Gli1 to alleviate osteogenesis inhibition in titanium nanoparticle-induced osteolysis. Qing Wang, et al. J Nanobiotechnology. 2022;20:148. PMC8934501, S1
Possible Homo sapiens genes, matched automatically to the figure's text: SMO, SMOX, MICE, GLI1, PTCH1, BGLAP, RUNX2

Caption: Schematic illustration showing the inhibition mechanism of osteogenesis in wear particle-induced osteolysis. Abnormal activation of glycogen synthesis kinase 3β (GSK-3β) triggered by Ti nanoparticles participates in the posttranslational modification and degradation of Gli1, which is the key transcription factor of osteogenesis in the Hedgehog pathway. In addition, inactivation of GSK-3β rescued Ti nanoparticle-induced osteogenesis inhibition as a result of increasing the accumulation of Gli1 and its translocation from the cytoplasm to the nucleus
